Curated chemical-gene interactions, Comparative Toxicogenomics Database
Organism: Mus musculus

The compound results in increased expression of mRNA:
- Amfr (PMID 22313999)

The compound results in increased expression of protein:
- Il10 (PMID 17329845)

The compound results in decreased expression of protein:
- Il1b (PMID 17329845)

Interactions in context:
- the compound inhibits the reaction [Indomethacin results in decreased expression of IL10 protein] (PMID 17329845)
- the compound inhibits the reaction [Indomethacin results in increased expression of IL1B protein] (PMID 17329845)
- the compound inhibits the reaction [Indomethacin results in decreased expression of PTGS2 protein] (PMID 17329845)

Compound: oren gedoku to (MeSH C061676)
